EC 4.2.1.70: pseudouridylate synthase (BRENDA)
Reaction: Uracil + D-ribose 5-phosphate = pseudouridine 5'-phosphate + H2O
Class: Lyases > Carbon-oxygen lyases > Hydro-lyases
Synonyms: More, pseudouridylic acid synthetase, synthase, pseudouridylate, pseudouridine monophosphate synthetase, pseudouridine synthase, 5-ribosyluracil 5'-phosphate synthetase, pseudouridylate synthetase, psiUMP synthetase, psiMP synthetase, psisynthetase, PSUI, pseudouridylate synthetase I, pseudouridylate synthetase II, pseudouridine synthase I, 16S pseudouridine 516 synthase, 16S pseudouridylate 516 synthase, Depressed growth-RATE protein DEG1, ORP protein, Osmoprotectant regulator of PLC, P35 protein, Pseudouridylate synthase, PSI55 synthase, tRNA pseudouridine 55 synthase, uracil hydrolyase, psi55 tRNA pseudouridine synthase, TruB, PUS, YeiN, pseudouridine-5'-phosphate glycosidase, IndA
KEGG pathways: Pyrimidine metabolism
MetaCyc pathways: pseudouridine degradation

Protein in Escherichia coli: studied in [Breitman 1970, Salomon 1971, Remsen 1972, Frendewey 1982, Arps 1987b, Corollo 1999, Foster 2000, Wouters 2003, Ericsson 2004, Hoang 2001, Kaya 2004, Gu 1999, Wright 2011]; K-12 [Bruni 1977, Marvel 1985, Arps 1987a]; EB146 (leuK16) [Searles 1986]; cDNA clones: AA207755 and AA017902 I.M.A.G.E. Consortium (LLNL) [Chen 1999]; RluD [Del Campo 2003, Sivaraman 2004]; RsuA [Sivaraman 2002]; TruB [Pan 2003]; psuG (P33025) (gene yeiN) [Preumont 2008]; psuG (P33025) [Thapa 2014]
Natural substrates and products in Escherichia coli: pseudouridine 5' phosphate + H2O -> ? (growth on pseudouridine as sole pyrimidine source) [Breitman 1970]; pseudouridine 5' phosphate + H2O -> ? (a catabolite-repressible enzyme. Enzyme is involved in the utilization in vivo of exogenous pseudouridine) [Salomon 1971]; mutation of the genlocus hisT causes lack of pseudouridylate synthetase activity. The defect in this enzyme leads to the absence of pseudouridines in the anticodon loop of several tRNA species [Bruni 1977]; pseudouridine synthase I activity is missing in extracts of strain EB146 (leuK16) [Searles 1986]; genetic link between tRNA pseudouridine modification and vitamin B6 biosynthesis [Arps 1987a]; uracil + D-ribose 5-phosphate <=> pseudouridine 5'-phosphate + H2O (the enzyme is involved in the metabolism of pseudouridine in uropathogenic Escherichia coli) [Preumont 2008]; the enzyme catalyzes pseudouridylation at position 55 in the T-pseudouridine-C arm of all elongator tRNAs [Wright 2011]; uracil + D-ribose 5-phosphate -> pseudouridine 5'-phosphate + H2O [Wright 2011]
Substrates and products in Escherichia coli: pseudouridine 5'-phosphate + H2O -> uracil + D-ribose 5-phosphate [Breitman 1970, Salomon 1971]; uracil + D-ribose 5-phosphate -> pseudouridine 5'-phosphate + H2O [Breitman 1970, Salomon 1971, Bruni 1977]; uracil + D-ribose 5-phosphate -> pseudouridine 5'-phosphate + H2O (r) [Remsen 1972]; measuring the production of ribose 5-phosphate with a ribose-5-phosphate isomerase/ribulose-5-phosphate reductase-coupled assay, no activity with ribonucleotide monophosphates AMP, UMP, GMP, and CMP, overview [Preumont 2008]; uracil + D-ribose 5-phosphate <=> pseudouridine 5'-phosphate + H2O [Preumont 2008]
Metals and ions in Escherichia coli: Co2+ (high activity) [Preumont 2008]; Fe2+ (high activity) [Preumont 2008]; Mn2+ (high activity) [Preumont 2008]; YeiN is dependent on divalent cations [Preumont 2008]
Inhibitors (-) in Escherichia coli: 1-(Tetrahydro-2-furanyl)-5-fluorouracil i.e. ftorafur [Frendewey 1982]; 5-fluorouracil [Frendewey 1982]; Ni2+ [Preumont 2008]; Zn2+ [Preumont 2008]
KM in Escherichia coli: 0.06 mM for pseudouridine 5'-phosphate (pH 7.1, 30°C) [Preumont 2008]
Function in Escherichia coli: evolution (molecular evolution of the bacterial pseudouridine-5-phosphate glycosidase protein family) [Thapa 2014]
Molecular weight in Escherichia coli: 31000 Da (pseudouridine synthase I, calculation from genomic sequence) [Marvel 1985]
pH optimum in Escherichia coli: 7.1 (assay at, both reaction directions) [Preumont 2008]
Temperature optimum in Escherichia coli: 30 °C (assay at, both reaction directions) [Preumont 2008]
Crystal structure in Escherichia coli: pseudouridine synthase RluC fragment [Corollo 1999]
Cloning in Escherichia coli: RluC, expression in Escherichia coli Escherichia coli [Corollo 1999]; expression as His-tagged enzyme in Escherichia coli [Preumont 2008]; expressed in Escherichia coli BL21(DE3) cells [Wright 2011]
Purification in Escherichia coli: recombinant His-tagged enzyme from Escherichia coli by affinity chromatography [Preumont 2008]; Ni2+ Sepharose column chromatography and Superdex 75 gel filtration [Wright 2011]
Names used in Escherichia coli: pseudouridine-5'-phosphate glycosidase [Preumont 2008, Thapa 2014]; YeiN [Preumont 2008, Thapa 2014]; pseudouridine synthase [Wright 2011]; TruB [Wright 2011]
Organism in Escherichia coli: K-12 [Arps 1987b]; pseudouridine synthase I, i.e. TruA [Foster 2000]; RluD [Del Campo 2003, Sivaraman 2004]; gene TruD [Ericsson 2004]; TruD [Kaya 2004]; RsuA [Sivaraman 2002]; pseudouridine synthase I [Gu 1999]

Protein in Saccharomyces cerevisiae: studied in [Matsushita 1971, Motorin 1998, Arluison 1998, Arluison 1999]; FL100 (ATCC) [Massenet 1999]; PUS5 (Q06244) [Ansmant 2000]
Natural substrates and products in Saccharomyces cerevisiae: pseudouridine synthase Pus1p displays a multisite substrate specificity [Motorin 1998, Arluison 1999]; pseudouridine synthase Pus1p exhibits a dual substrate specificity for U2 snRNA and tRNA [Massenet 1999]; a model for Pus1 mechanism [Arluison 1999]
Substrates and products in Saccharomyces cerevisiae: uracil + D-ribose 5-phosphate -> pseudouridine 5'-phosphate + H2O [Matsushita 1971]; tRNAVal -> ? [Arluison 1998, Arluison 1999]; tRNAIle -> ? [Arluison 1999]
Metals and ions in Saccharomyces cerevisiae: Zn2+ (essential for its native conformation and tRNA recognition) [Arluison 1998]
Inhibitors (-) in Saccharomyces cerevisiae: 1,10-phenanthroline (loss of activity within 5 min in the presence of 40 mM pseudouridine synthetase Pus1) [Arluison 1998]; thiol reagents [Arluison 1998]
KM in Saccharomyces cerevisiae: 0.000425 mM for tRNAVal (Pus1, yeast tRNAVal) [Arluison 1998]; 0.00042 mM for tRNAVal (Pus1, yeast tRNAVal) [Arluison 1999]; 0.00074 mM for tRNAIle (Pus1, intronless yeast tRNAIle) [Arluison 1999]; 0.0015 mM for tRNAVal (Pus1, yeast tRNAVal, in the presence of 5 mM EDTA and in the absence of Mg2+) [Arluison 1999]
kcat in Saccharomyces cerevisiae: 0.00667 s-1 for tRNAVal (substrate from yeast, limiting) [Arluison 1999]; 0.00833 s-1 for tRNAVal (substrate from yeast, in absence of Mg2+) [Arluison 1999]; 0.00833 s-1 for tRNAIle (substrate from yeast, intronless, limiting) [Arluison 1999]
Subunits in Saccharomyces cerevisiae: monomer (1 * 63200, MALDI mass spectrometry) [Arluison 1998]
Molecular weight in Saccharomyces cerevisiae: 62100 Da (Pus1p, calculation from genomic sequence) [Motorin 1998]; 63200 Da (1 * 63200, MALDI mass spectrometry) [Arluison 1998]
Cloning in Saccharomyces cerevisiae: Pus1p, expression in Escherichia coli [Motorin 1998]

Protein in Tetrahymena pyriformis: studied in [Heinrikson 1964, Remsen 1972, Kalman 1972]
Substrates and products in Tetrahymena pyriformis: 2-thiouracil + D-ribose 5-phosphate -> ? [Heinrikson 1964]; isocytosine + D-ribose 5-phosphate -> ? [Heinrikson 1964]; uracil + D-ribose 5-phosphate -> pseudouridine 5'-phosphate + H2O [Heinrikson 1964, Kalman 1972]; uracil + ribose 5-phosphate -> 5-ribosyluracil 5'-monophosphate + H2O (r) [Heinrikson 1964]; uracil + D-ribose 5-phosphate -> pseudouridine 5'-phosphate + H2O (r) [Remsen 1972]; uracil + deoxyribose 5-phosphate -> deoxypseudouridine 5'-phosphate + H2O [Remsen 1972, Kalman 1972]
Metals and ions in Tetrahymena pyriformis: Mg2+ (required, broad maximal activity between 0.01 M and 0.05 M) [Heinrikson 1964]
KM in Tetrahymena pyriformis: 0.024 mM for ribose 5-phosphate [Heinrikson 1964]; 0.071 mM for Uracil [Heinrikson 1964]
Specific activity in Tetrahymena pyriformis: 13.2 µmol/min/mg [Heinrikson 1964]
pH optimum in Tetrahymena pyriformis: 8-8.5 [Heinrikson 1964]
Temperature optimum in Tetrahymena pyriformis: 30 °C [Heinrikson 1964]
Temperature range in Tetrahymena pyriformis: 24-37 °C (about 50% of maximal activity at 25°C and about 30% of maximal activity at 37°C) [Heinrikson 1964]
Stability in Tetrahymena pyriformis: activity retained after freezing and thawing [Heinrikson 1964]; buffers containing 20% glycerol stabilize the enzyme [Heinrikson 1964]
Storage in Tetrahymena pyriformis: -20°C, stable for 1 year without loss of activity [Heinrikson 1964]
Purification in Tetrahymena pyriformis: partial [Heinrikson 1964]

Protein in Salmonella enterica subsp. enterica serovar Typhimurium: TA265 (wild-type strain of LT-2) [Kalman 1972]; TA265 (wild-type strain of LT-2); TA253 (carrying the hisT 1504 mutation) [Ciampi 1977, Arena 1978]; TA997 (wild-type); TA1001 (hisT mutant); PD2 mutant [Negre 1988]
Natural substrates and products in Salmonella enterica subsp. enterica serovar Typhimurium: pseudouridylate synthetase I is responsible for the biosynthesis of pseudouridine in the anticodon region of several tRNA species [Ciampi 1977, Arena 1978]; pseudouridylate synthetase II is responsible for the biosynthesis of pseudouridine in the TpsiCG loop of every tRNA molecule [Ciampi 1977]; inaccurate protein synthesis in a mutant of Salmonella typhimurium defective in transfer RNA pseudouridylation [Negre 1988]
Substrates and products in Salmonella enterica subsp. enterica serovar Typhimurium: uracil + D-ribose 5-phosphate -> pseudouridine 5'-phosphate + H2O [Kalman 1972, Ciampi 1977, Arena 1978]
Inhibitors (-) in Salmonella enterica subsp. enterica serovar Typhimurium: iodoacetamide (150 mM, in about 5 min all activity is lost) [Arena 1978]; tRNA (wild-type RNA, 50% inhibition at a concentration of 0.005 mM) [Arena 1978]
Ki in Salmonella enterica subsp. enterica serovar Typhimurium: 0.005 mM for tRNA (wild-type RNA) [Arena 1978]
Subunits in Salmonella enterica subsp. enterica serovar Typhimurium: dimer (2 * 50000, glycerol gradient sedimentation, tRNA induced dimerization) [Arena 1978]; monomer (1* 50000 glycerol gradient sedimentation) [Arena 1978]
Molecular weight in Salmonella enterica subsp. enterica serovar Typhimurium: 50000 Da (2 * 50000, glycerol gradient sedimentation, tRNA induced dimerization) [Arena 1978]
Stability in Salmonella enterica subsp. enterica serovar Typhimurium: mercaptoethanol is very effective in restoring the original activity of aged enzyme preparations [Arena 1978]
Storage in Salmonella enterica subsp. enterica serovar Typhimurium: 4°C, storage for 40 days, preincubation with 15 mM mercaptoethanol restores the original activity [Arena 1978]
Purification in Salmonella enterica subsp. enterica serovar Typhimurium: partial [Kalman 1972]; pseudouridylate synthetase I, partial [Ciampi 1977]; pseudouridylate synthetase I [Arena 1978]

Protein in Agrobacterium tumefaciens: studied in [Suzuki 1966, Kalman 1972]; B6-6 (ATCC) [Matsushita 1971]; 15955 (ATCC) [Remsen 1972]
Natural substrates and products in Agrobacterium tumefaciens: uracil + D-ribose 5-phosphate -> ? (biosynthetic pathway for pseudouridylic acid and pseudouridine) [Suzuki 1966]
Substrates and products in Agrobacterium tumefaciens: uracil + D-ribose 5-phosphate -> pseudouridine 5'-phosphate + H2O (in presence of sodium arsenate; product: in presence of sodium arsenate) [Suzuki 1966]; uracil + D-ribose 5-phosphate -> pseudouridine 5'-phosphate + H2O (r) [Matsushita 1971, Remsen 1972]; uracil + deoxyribose 5-phosphate -> deoxypseudouridine 5'-phosphate + H2O (enzyme utilizes deoxyribose 5-phosphate at 30-40% of the rate with ribose 5-phosphate) [Remsen 1972]; uracil + D-ribose 5-phosphate -> pseudouridine 5'-phosphate + H2O [Kalman 1972]; uracil + deoxyribose 5-phosphate -> deoxypseudouridine 5'-phosphate + H2O (r; product: dpsiMP) [Kalman 1972]
Inhibitors (-) in Agrobacterium tumefaciens: p-chloromercuribenzoate [Matsushita 1971]
KM in Agrobacterium tumefaciens: 0.67 mM for Uracil [Suzuki 1966]; 0.84 mM for ribose 5-phosphate [Suzuki 1966]
pH optimum in Agrobacterium tumefaciens: 9 [Suzuki 1966]
pH range in Agrobacterium tumefaciens: 7-9.5 (pH 7.0 about 50% of maximal activity, pH 9.5 about 80% of maximal activity) [Suzuki 1966]
Stability in Agrobacterium tumefaciens: enzyme retains its activity during dialysis [Suzuki 1966]

Protein in Thermotoga maritima: studied in [Wouters 2003]; psi55S [Phannachet 2004]; TruB [Pan 2003]; gene indA [Preumont 2008]
Natural substrates and products in Thermotoga maritima: uracil + D-ribose 5-phosphate <=> pseudouridine 5'-phosphate + H2O (the association of IndA with pseudouridine kinase indicates that it serves physiologically to metabolize pseudouridine 5'-phosphate rather than to form it) [Preumont 2008]
Substrates and products in Thermotoga maritima: activity measurement in a two-step assay [Preumont 2008]; uracil + D-ribose 5-phosphate <=> pseudouridine 5'-phosphate + H2O (IndA catalyzes the conversion of pseudouridine 5'-phosphate to uracil and ribose 5-phosphate in a divalent cation-dependent manner by cleavage of the glycosidic C-C bond of pseudouridine) [Preumont 2008]
pH optimum in Thermotoga maritima: 7.1 (assay at, both reaction directions) [Preumont 2008]
Temperature optimum in Thermotoga maritima: 30 °C (assay at, both reaction directions) [Preumont 2008]
Thermal stability in Thermotoga maritima: 50 °C (no activity at or below) [Preumont 2008]
Names used in Thermotoga maritima: IndA [Preumont 2008]; pseudouridine-5'-phosphate glycosidase [Preumont 2008]
Organism in Thermotoga maritima: psi55S [Phannachet 2004]

Protein in Mycobacterium tuberculosis: TruB [Chaudhuri 2004]
Natural substrates and products in Mycobacterium tuberculosis: uridinyl-tRNA -> pseudouridinyl-tRNA (TruB is specific for the nearly universal psi55 in tRNA) [Chaudhuri 2004]
Substrates and products in Mycobacterium tuberculosis: uridinyl-tRNA -> pseudouridinyl-tRNA (TruB is specific for the nearly universal psi55 in tRNA, mechanism of tRNA recognition, protein dynamics, base flipping and modification play a role in tRNA recognition, TruB structure, 2 domains: the large N-terminal catalytic domain and the short C-terminal RNA-binding domain) [Chaudhuri 2004]
Localisation in Mycobacterium tuberculosis: soluble (recombinant TruB) [Chaudhuri 2004]
Crystal structure in Mycobacterium tuberculosis: TruB, two substrate-free forms, sitting-drop vapor-diffusion method [Chaudhuri 2004]
Cloning in Mycobacterium tuberculosis: Rv2793c gene, expression in Escherichia coli [Chaudhuri 2004]
Purification in Mycobacterium tuberculosis: recombinant TruB [Chaudhuri 2004]
Names used in Mycobacterium tuberculosis: pseudouridine synthases are classified into the sequence families TruB, TruA, RsuA, RluA and TruD [Chaudhuri 2004]; psi55 tRNA pseudouridine synthase [Chaudhuri 2004]; PUS [Chaudhuri 2004]; TruB [Chaudhuri 2004]

Protein in Nicotiana glauca: normal and with Agrobacterium tumefaciens transformed tissue [Matsushita 1971]
Substrates and products in Nicotiana glauca: uracil + D-ribose 5-phosphate -> pseudouridine 5'-phosphate + H2O (r) [Matsushita 1971]
Inhibitors (-) in Nicotiana glauca: p-chloromercuribenzoate [Matsushita 1971]
Source tissue in Nicotiana glauca: stem [Matsushita 1971]
pH optimum in Nicotiana glauca: 8.5 [Matsushita 1971]
pH range in Nicotiana glauca: 7.5-10 (pH 7.5 about 40% of maximal activity, pH 10 about 20% of maximal activity) [Matsushita 1971]
Temperature optimum in Nicotiana glauca: 30 °C [Matsushita 1971]
Temperature range in Nicotiana glauca: 10-50 °C (about 40% of maximal activity at 10°C and about 10% of maximal activity at 50°C) [Matsushita 1971]

Protein in Mus musculus: studied in [Chen 1999]; Pus1 (Q9WU56) (mPus1p, 3 isoforms generated by alternative splicing) [Chen 2000a]; Pus3 (Q9JI38) (mPus3p) [Chen 2000b]
Molecular weight in Mus musculus: 46610 Da (pus1p, calculation from sequence of cDNA) [Chen 1999]
Cloning in Mus musculus: Pus1p, expression in Escherichia coli [Chen 1999]

Protein in Bos taurus: calf [Matsushita 1971]
Substrates and products in Bos taurus: uracil + D-ribose 5-phosphate -> pseudouridine 5'-phosphate + H2O [Matsushita 1971]
Source tissue in Bos taurus: thymus [Matsushita 1971]

Protein in Agrobacterium tumefaciens ATCC 15955: 15955 (ATCC) [Remsen 1972]
Substrates and products in Agrobacterium tumefaciens ATCC 15955: uracil + D-ribose 5-phosphate -> pseudouridine 5'-phosphate + H2O (r) [Remsen 1972]; uracil + deoxyribose 5-phosphate -> deoxypseudouridine 5'-phosphate + H2O (enzyme utilizes deoxyribose 5-phosphate at 30-40% of the rate with ribose 5-phosphate) [Remsen 1972]

Protein in Mycobacterium tuberculosis TruB: TruB [Chaudhuri 2004]
Natural substrates and products in Mycobacterium tuberculosis TruB: uridinyl-tRNA -> pseudouridinyl-tRNA (TruB is specific for the nearly universal psi55 in tRNA) [Chaudhuri 2004]
Substrates and products in Mycobacterium tuberculosis TruB: uridinyl-tRNA -> pseudouridinyl-tRNA (TruB is specific for the nearly universal psi55 in tRNA, mechanism of tRNA recognition, protein dynamics, base flipping and modification play a role in tRNA recognition, TruB structure, 2 domains: the large N-terminal catalytic domain and the short C-terminal RNA-binding domain) [Chaudhuri 2004]

Protein in Agrobacterium tumefaciens B6-6: B6-6 (ATCC) [Matsushita 1971]
Substrates and products in Agrobacterium tumefaciens B6-6: uracil + D-ribose 5-phosphate -> pseudouridine 5'-phosphate + H2O (r) [Matsushita 1971]

Protein in Brassica oleracea: var. italica [Matsushita 1971]
Substrates and products in Brassica oleracea: uracil + D-ribose 5-phosphate -> pseudouridine 5'-phosphate + H2O [Matsushita 1971]

Protein in Lolium perenne: rye grass [Matsushita 1971]
Substrates and products in Lolium perenne: uracil + D-ribose 5-phosphate -> pseudouridine 5'-phosphate + H2O [Matsushita 1971]

Protein in Spinacia oleracea: spinach [Matsushita 1971]
Substrates and products in Spinacia oleracea: uracil + D-ribose 5-phosphate -> pseudouridine 5'-phosphate + H2O [Matsushita 1971]

Protein in Escherichia coli EB146 (leuK16): EB146 (leuK16) [Searles 1986]
Natural substrates and products in Escherichia coli EB146 (leuK16): pseudouridine synthase I activity is missing in extracts of strain EB146 (leuK16) [Searles 1986]

Protein in Salmonella enterica subsp. enterica serovar Typhimurium TA997: TA997 (wild-type) [Negre 1988]
Natural substrates and products in Salmonella enterica subsp. enterica serovar Typhimurium TA997: inaccurate protein synthesis in a mutant of Salmonella typhimurium defective in transfer RNA pseudouridylation [Negre 1988]

Protein in Saccharomyces cerevisiae FL100: FL100 (ATCC) [Massenet 1999]
Natural substrates and products in Saccharomyces cerevisiae FL100: pseudouridine synthase Pus1p exhibits a dual substrate specificity for U2 snRNA and tRNA [Massenet 1999]

Protein in Caenorhabditis elegans: N1 [Patton 2003]
Organism in Caenorhabditis elegans: pseudouridine synthase 1 [Patton 2003]

Protein in Escherichia coli TruB: studied in [Wouters 2003, Hoang 2001]; TruB [Pan 2003]

Protein in Thermotoga maritima MSB8: / DSM 3109 / ATCC 43589 [Wouters 2003]

Organism in unnamed organism: TruB [Wouters 2003, Hoang 2001]

Protein in Thermotoga maritima TruB: TruB [Pan 2003]

Protein in Escherichia coli K12: psuG (P33025) [Thapa 2014]

References:
[Heinrikson 1964] Heinrikson, R.L.; Goldwasser, E. Studies on the biosynthesis of 5-ribosyluracil 5'-monophosphate in Tetrahymena pyriformis (1964), J. Biol. Chem., 239, 1177-1187.
[Suzuki 1966] Suzuki, T.; Hochster, R.M. On the biosynthesis of pseudouridine and of pseudouridylic acid in Agrobacterium tumefaciens (1966), Can. J. Biochem., 44, 259-272.
[Breitman 1970] Breitman, T.R. Pseudouridylate synthetase of Escherichia coli: correlation of its activity with utilization of pseudouridine for growth (1970), J. Bacteriol., 103, 263-264.
[Salomon 1971] Salomon, L.R.; Breitman, T.R. Pseudouridylate synthetase of Escherichia coli: a catabolite-repressible enzyme (1971), J. Bacteriol., 107, 535-542.
[Matsushita 1971] Matsushita, T.; Davis, F.F. Studies on pseudouridylic acid synthetase from various sources (1971), Biochim. Biophys. Acta, 238, 165-173.
[Remsen 1972] Remsen, J.F.; Matsushita, T.; Chirikjian, J.G.; Davis, F.F. Enzymatic synthesis of deoxypseudouridylic acid an a study of certain of its properties (1972), Biochim. Biophys. Acta, 281, 481-487.
[Kalman 1972] Kalman, T.I. Enzymatic synthesis of 2'-deoxypseudouridylic acid (1972), Biochem. Biophys. Res. Commun., 46, 1194-1200.
[Ciampi 1977] Ciampi, M.S.; Arena, F.; Cortese, R. Biosynthesis of pseudouridine in the in vitro transcribed tRNATyr precursor (1977), FEBS Lett., 77, 75-82.
[Bruni 1977] Bruni, C.B.; Colantuoni, V.; Sbordone, L.; Cortese, R.; Blasi, F. Biochemical and regulatory properties of Escherichia coli K-12 hisT mutants (1977), J. Bacteriol., 130, 4-10.
[Arena 1978] Arena, F.; Ciliberto, G.; Ciampi, S.; Cortese, R. Purification of pseudouridylate synthetase I from Salmonella typhimurium (1978), Nucleic Acids Res., 5, 4523-4536.
[Frendewey 1982] Frendewey, D.A.; Kladianos, D.M.; Moore, V.G.; Kaiser, I.I. Loss of tRNA 5-methyluridine methyltransferase and pseudouridine synthetase activities in 5-fluorouracil and 1-(tetrahydro-2-furanyl)-5-fluorouracil (ftorafur)-treated Escherichia coli (1982), Biochim. Biophys. Acta, 697, 31-40.
[Marvel 1985] Marvel, C.C.; Arps, P.J.; Rubin, B.C.; Kammen, H.O.; Penhoet, E.E.; Winkler, M.E. HisT is part of a multigene operon in Escherichia coli K-12 (1985), J. Bacteriol., 161, 60-71.
[Searles 1986] Searles, L.L.; Jones, J.W.; Fournier, M.J.; Grambow, N.; Tyler, B.; Calvo, J.M. Escherichia coli B/r leuK mutant lacking pseudouridine synthase I (1986), J. Bacteriol., 166, 341-345.
[Arps 1987a] Arps, P.J.; Winkler, M.E. An unusual genetic link between vitamin B6 biosynthesis and tRNA pseudouridine modification in Escherichia coli K-12 (1987), J. Bacteriol., 169, 1071-1079.
[Arps 1987b] Arps, P.J.; Winkler, M.E. Structural analysis of the Escherichia coli K-12 hisT operon by using a kanamycin resistance cassette (1987), J. Bacteriol., 169, 1061-1070.
[Negre 1988] Negre, D.; Cortay, J.C.; Donini, P.; Cozzone, A.J. Inaccurate protein synthesis in a mutant of Salmonella typhimurium defective in transfer RNA pseudouridylation (1988), FEBS Lett., 234, 165-168.
[Motorin 1998] Motorin, Y.; Keith, G.; Simon, C; Foiret, D.; Simos, G.; Hurt, E.; Grosjean, H. The yeast tRNA: pseudouridine synthase Pus1p displays a multisite substrate specificity (1998), RNA, 4, 856-869.
[Arluison 1998] Arluison, V.; Hountondji, C.; Robert, B.; Grosjean, H. Transfer RNA-Pseudouridine Synthetase Pus1 of Saccharomyces cerevisiae contains one atom of zinc essential for its native conformation and tRNA recognition (1998), Biochemistry, 37, 7268-7276.
[Corollo 1999] Corollo, D.; Blair-Johnson, M.; Conrad, J.; Friedler, T.; Sun, D.; Wang, L.; Ofengand, J.; Fenna, R. Crystallisation and characterization of a fragment of pseudouridine synthase RluC from Escherichia coli (1999), Acta Crystallogr. Sect. D, 55, 302-304.
[Massenet 1999] Massenet, S.; Motorin, Y.; Lafontaine, D.L.J.; Hurt, E.; Grosjean, H.; Branlant, C. Pseudouridine mapping in the Saccharomyces cerevisiae spliceosomal U small nuclear RNAs (snRNAs) reveals that pseudouridine synthase Pus1p exhibits a dual substrate specificity for U2 snRNA and tRNA (1999), Mol. Cell. Biol., 19, 2142-2154.
[Chen 1999] Chen, J.; Patton, J.R. Cloning and characterization of a mammalian pseudouridine synthase (1999), RNA, 5, 409-419.
[Arluison 1999] Arluison, V.; Buckle, M.; Grosjean, H. Pseudouridine synthetase Pus1 of Saccharomyces cerevisiae: kinetic characterisation, tRNA structural requirement and real-time analysis of its complex with tRNA (1999), J. Mol. Biol., 289, 491-502.
[Foster 2000] Foster, P.G.; Huang, L.; Santi, D.; Stroud, R. The structural basis of tRNA recognition and pseudouridine formation by pseudouridine synthase I (2000), Nat. Struct. Biol., 7, 23-27.
[Chen 2000a] Chen, J.; Patton, J. Mouse pseudouridine synthase I: gene structure and alternative splicing of pre-mRNA (2000), Biochem. J., 352, 465-473.
[Patton 2003] Patton, J.; Padgett, R. Caenorhabditis elegans pseudouridine synthase I activity in vivo: tRNA is a substrate but not U2 small nuclear RNA (2003), Biochem. J., 372, 595-602.
[Wouters 2003] Wouters, J.; Tricot, C.; Durbecq, V.; Roovers, M.; Stalon, V.; Droogmans, L. Preliminary X-ray crystallographic analysis of tRNA pseudouridine 55 synthase from the thermophilic eubacterium Thermotoga maritima (2003), Acta Crystallogr. Sect. D, 59, 152-154.
[Del Campo 2003] Del Campo, M.; Ofengand, J.; Malhotra, A. Purification and crystallization of Escherichia coli pseudouridine synthase RluD (2003), Acta Crystallogr. Sect. D, 59, 1871-1873.
[Ericsson 2004] Ericsson, U.B.; Andersson, M.E.; Engvall, B.; Nordlund, P.; Hallberg, B.M. Expression, purification, crystallization and preliminary diffraction studies of the tRNA pseudouridine synthase TruD from Escherichia coli (2004), Acta Crystallogr. Sect. D, 60, 775-776.
[Chen 2000b] Chen, J.; Patton, J.R. Pseudouridine synthase 3 from mouse modifies the anticodon loop of tRNA (2000), Biochemistry, 39, 12723-12730.
[Hoang 2001] Hoang, C.; Ferre-D'Amare, A.R. Cocrystal structure of a tRNA psi55 pseudouridine synthase: nucleotide flipping by an RNA-modifying enzyme (2001), Cell, 107, 929-939.
[Kaya 2004] Kaya, Y.; Del Campo, M.; Ofengand, J.; Malhotra, A. Crystal structure of TruD, a novel pseudouridine synthase with a new protein fold (2004), J. Biol. Chem., 279, 18107-18110.
[Chaudhuri 2004] Chaudhuri, B.N.; Chan, S.; Perry, L.J.; Yeates, T.O. Crystal structure of the apo forms of psi55 tRNA pseudouridine synthase from Mycobacterium tuberculosis. A hinge at the base of the catalytic cleft (2004), J. Biol. Chem., 279, 24585-24591.
[Sivaraman 2004] Sivaraman, J.; Iannuzzi, P.; Cygler, M.; Matte, A. Crystal structure of the RluD pseudouridine synthase catalytic module, an enzyme that modifies 23S rRNA and is essential for normal cell growth of Escherichia coli (2004), J. Mol. Biol., 335, 87-101.
[Sivaraman 2002] Sivaraman, J.; Sauve, V.; Larocque, R.; Stura, E.A.; Schrag, J.D.; Cygler, M.; Matte, A. Structure of the 16S rRNA pseudouridine synthase RsuA bound to uracil and UMP (2002), Nat. Struct. Biol., 9, 353-358.
[Ansmant 2000] Ansmant, I.; Massenet, S.; Grosjean, H.; Motorin, Y.; Branlant, C. Identification of the Saccharomyces cerevisiae RNA:pseudouridine synthase responsible for formation of psi2819 in 21S mitochondrial ribosomal RNA (2000), Nucleic Acids Res., 28, 1941-1946.
[Phannachet 2004] Phannachet, K.; Huang, R.H. Conformational change of pseudouridine 55 synthase upon its association with RNA substrate (2004), Nucleic Acids Res., 32, 1422-1429.
[Pan 2003] Pan, H.; Agarwalla, S.; Moustakas, D.T.; Finer-Moore, J.; Stroud, R.M. Structure of tRNA pseudouridine synthase TruB and its RNA complex: RNA recognition through a combination of rigid docking and induced fit (2003), Proc. Natl. Acad. Sci. USA, 100, 12648-12653.
[Gu 1999] Gu, X.; Liu, Y.; Santi, D.V. The mechanism of pseudouridine synthase I as deduced from its interaction with 5-fluorouracil-tRNA (1999), Proc. Natl. Acad. Sci. USA, 96, 14270-14275.
[Preumont 2008] Preumont, A.; Snoussi, K.; Stroobant, V.; Collet, J.F.; Van Schaftingen, E. Molecular identification of pseudouridine-metabolizing enzymes (2008), J. Biol. Chem., 283, 25238-25246.
[Wright 2011] Wright, J.R.; Keffer-Wilkes, L.C.; Dobing, S.R.; Kothe, U. Pre-steady-state kinetic analysis of the three Escherichia coli pseudouridine synthases TruB, TruA, and RluA reveals uniformly slow catalysis (2011), RNA, 17, 2074-2084.
[Thapa 2014] Thapa, K.; Oja, T.; Metsae-Ketelae, M. Molecular evolution of the bacterial pseudouridine-5-phosphate glycosidase protein family (2014), FEBS J., 281, 4439-4449 .